Type: protein
Organism: Homo sapiens

Targets:
- [this protein] stabilizes NOD2 by binding. PMID 24790089
- [this protein] stabilizes PACRG by binding. PMID 12150907
- [this protein] up-regulates the quantity of ENPP1 by post transcriptional regulation. PMID 19083193
- [this protein] up-regulates the activity of GSTA4 by relocalization; target modified by phosphorylation:Thr193;Ser189. PMID 21929724

Regulator: HSPA1B
Identifier: P0DMV9
Protein name: Heat shock 70 kDa protein 1B